cinnamaldehyde
Xenopus tropicalis, Comparative Toxicogenomics Database, MeSH C012843

Cinnamaldehyde results in increased activity of protein:
- TRPA1 (PMID 22791718)

Interactions in context:
- Ruthenium Red inhibits the reaction [cinnamaldehyde results in increased activity of TRPA1 protein] (PMID 22791718)
